ModelSEED biochemistry: transport reactions without an EC number (part 13 of 32)

5116 reactions.

H+ [outside] + Chondroitin 6-sulfate [outside] <=> H+ [inside] + Chondroitin 6-sulfate [inside]
  Chondroitin 6-sulfate transport via proton symport, rxn12614
2 H+ [outside] + Oxalate [outside] <=> 2 H+ [inside] + Oxalate [inside]
  Oxalate transport via proton symport, rxn12615
H+ [outside] + ala-L-Thr-L [outside] <=> H+ [inside] + ala-L-Thr-L [inside]
  ala-L-Thr-L transport via proton symport, rxn12616
H+ [outside] + D-Glucosamine phosphate [outside] <=> H+ [inside] + D-Glucosamine phosphate [inside]
  D-Glucosamine 6-phosphate transport via proton symport, rxn12617
H+ [outside] + Phycite [outside] <=> H+ [inside] + Phycite [inside]
  TRANS-RXNAVI-26524.ce.brachyexp.ERYTHRITOL_ERYTHRITOL, rxn12618; also called Erythritol transport via proton symport
H+ [outside] + Melezitose [outside] <=> H+ [inside] + Melezitose [inside]
  Melezitose transport via proton symport, rxn12619
H+ [outside] + L-Xylose [outside] <=> H+ [inside] + L-Xylose [inside]
  L-Xylose transport via proton symport, rxn12620
7 H+ [inside] + Gelatin [outside] <=> 7 H+ [outside] + Gelatin [inside]
  Gelatine transport via proton antiport, rxn12621
H+ [inside] + Cysteamine [outside] <=> H+ [outside] + Cysteamine [inside]
  Cysteamine transport via proton antiport, rxn12622
H+ [outside] + L-Lyxitol [outside] <=> H+ [inside] + L-Lyxitol [inside]
  TRANS-RXNAVI-26524.ce.brachyexp.L-ARABITOL_L-ARABITOL, rxn12623; also called L-Arabitol transport via proton symport
H+ [outside] + L-Sorbose [outside] <=> H+ [inside] + L-Sorbose [inside]
  TRANS-RXNAVI-26524.ce.brachyexp.CPD-9569_CPD-9569, rxn12624; also called L-Sorbose transport via proton symport
H+ [inside] + L-alanylglycine [outside] <=> H+ [outside] + L-alanylglycine [inside]
  L-alanylglycine transport via proton antiport, rxn12625
H+ [outside] + Glycogen [outside] <=> H+ [inside] + Glycogen [inside]
  Glycogen transport via proton symport, rxn12627
H+ [outside] + ala-L-asp-L [outside] <=> H+ [inside] + ala-L-asp-L [inside]
  ala-L-asp-L transport via proton symport, rxn12628
H+ [outside] + (S)-2-Aminobutanoate [outside] <=> H+ [inside] + (S)-2-Aminobutanoate [inside]
  (S)-2-Aminobutanoate transport via proton symport, rxn12629; dG'0 0.0 +/- 0.9 kcal/mol (Group contribution)
H+ [outside] + N-Acetyl-D-glucosamine [outside] <=> H+ [inside] + N-Acetyl-D-glucosamine [inside]
  Transport of N-acetylglucosamine, extracellular, rxn12630; BiGG ACGAt2, U165; also called N-Acetyl-D-glucosamine transport via proton symport; Transport of N-acetylglucosamine
H+ [inside] + C [outside] <=> H+ [outside] + C [inside]
  Carbon transport via proton antiport, rxn12631
Acyl-CoA [outside] <=> Acyl-CoA [inside]
  Acyl Coenzyme A transport, rxn12632
dATP [outside] <=> dATP [inside]
  TRANS-RXNAVI-26378.ce.brachyexp.DATP_DATP, rxn12647; also called Dinucleoside transport (dATP)
dGTP [outside] <=> dGTP [inside]
  TRANS-RXNAVI-26378.ce.brachyexp.DGTP_DGTP, rxn12648; also called Dinucleoside transport (dGTP)
GTP [outside] <=> GTP [inside]
  TRANS-RXNAVI-26358.ce, rxn12663; BiGG GTPtex; also called GTP transport via diffusion; Nucleoside transport (GTP); obsolete duplicate of rxn08680
Menaquinone 7 [outside] <=> Menaquinone 7 [inside]
  Menaquinone transport, rxn12664
NADH [inside] + 3 H+ [inside] + Menaquinone 7 [inside] <=> NAD [inside] + 2 H+ [outside] + mql7 [inside]
  NADH dehydrogenase (Menaquinone 7 & 2 protons), rxn12665; not balanced as written (MI:C:-25/H:-42)
Pyridoxal [outside] <=> Pyridoxal [inside]
  Pyridoxal transport, rxn12666; MetaCyc TRANS-RXN0-214; Rhea 28462, 28463, 28464, 28465; also called TRANS-RXN0-214.cp
H+ [outside] + Protocatechuate [outside] <=> H+ [inside] + Protocatechuate [inside]
  3,4-dihidroxy benzoate reversible trasporter via proton symport., rxn12671
Protocatechuate [inside] <=> Protocatechuate [outside]
  Protocatechuate outher membrane transport, rxn12672; also called 3,4-dihydroxybenzoate transport; Protocatechuate transport; obsolete duplicate of rxn12246
H+ [outside] + 3-Oxoadipate [outside] <=> H+ [inside] + 3-Oxoadipate [inside]
  3-oxoadipate MFS transporter, rxn12673; dG'0 0.0 +/- 1.1 kcal/mol (Group contribution)
H+ [outside] + 4-Hydroxybenzoate [outside] <=> H+ [inside] + 4-Hydroxybenzoate [inside]
  4-hydroxy benzoate reversible transport via proton symport (periplasm), rxn12680; also called 4-Hydroxybenzoate transport via proton symport; 4-hydroxy benzoate reversible transport via proton symport; obsolete duplicate of rxn12549
H2O [inside] + ATP [inside] + Choline sulfate [outside] => ADP [inside] + Phosphate [inside] + H+ [inside] + Choline sulfate [inside]
  Choline sulfate ABC transporter, rxn12738; dG'0 -6.3 +/- 0.1 kcal/mol (eQuilibrator); also called Choline ABC transport; choline sulfate transport in via ABC system; obsolete duplicate of rxn05184
FAD [inside] + GLCN [outside] <=> 2-Dehydro-D-gluconate [outside] + FADH2 [inside]
  gluconate 2-dehydrogenase (periplasm), rxn12740; also called gluconate 2-dehydrogenase
PACT [inside] <=> PACT [outside]
  Phenylacetic acid transport via outer membrane porin, rxn12774; also called Phenylacetic acid transport via porin; obsolete duplicate of rxn11336
PACT [outside] + Na+ [outside] <=> PACT [inside] + Na+ [inside]
  Phenylacetic acid transport via sodium symport. MSF, rxn12775
H+ [outside] + 2-Dehydro-D-gluconate [outside] <=> H+ [inside] + 2-Dehydro-D-gluconate [inside]
  2-ketogluconate transporter, rxn12783
2-Dehydro-D-gluconate [inside] <=> 2-Dehydro-D-gluconate [outside]
  ketogluconate transport via diffusion (extracellular to periplasm), rxn12784; also called ketogluconate transport via diffusion
Caffeate [outside] <=> Caffeate [inside]
  DHCINM transport via diffusion ( periplasm), rxn12785; also called DHCINM transport via diffusion; transport of caffeate (passive); obsolete duplicate of rxn12396, rxn31780
3-Oxoadipate [inside] <=> 3-Oxoadipate [outside]
  3-oxoadipate transport (e), rxn12786; dG'0 0.0 +/- 1.1 kcal/mol (Group contribution)
4-Hydroxybenzoate [inside] <=> 4-Hydroxybenzoate [outside]
  4-Hydroxybenzoate  transport (ex), rxn12787; BiGG 4HBZtm; also called 4-Hydroxybenzoate transport; 4-Hydroxybenzoate transport (ex); obsolete duplicate of rxn09792
cis-Aconitate [inside] <=> cis-Aconitate [outside]
  cis-aconitate transport, external, rxn12788; MetaCyc TRANS-RXN-375; also called R_Intracellular_Cis_Aconitate_transport
Catechol [inside] <=> Catechol [outside]
  catechol transport via diffusion (extracellular to periplasm), rxn12789; also called catechol transport via diffusion
Catechol [outside] <=> Catechol [inside]
  catechol transport via diffusion ( periplasm), rxn12790; also called catechol transport via diffusion; obsolete duplicate of rxn12789
Choline sulfate [inside] <=> Choline sulfate [outside]
  Choline sulfate transport difusion, rxn12791
Coniferol [inside] <=> Coniferol [outside]
  conyferyl alcohol transport via diffusion (extracellular to periplasm), rxn12793; also called conyferyl alcohol transport via diffusion
Coniferol [outside] <=> Coniferol [inside]
  conyferyl alcohol transport via diffusion ( periplasm), rxn12794; also called conyferyl alcohol transport via diffusion; obsolete duplicate of rxn12793
Ferulate [inside] <=> Ferulate [outside]
  ferulate transport via diffusion (extracellular to periplasm), rxn12795; also called ferulate transport via diffusion
Ferulate [outside] <=> Ferulate [inside]
  ferulate transport via diffusion ( periplasm ), rxn12796; also called ferulate transport via diffusion; obsolete duplicate of rxn12795
Gallate [inside] <=> Gallate [outside]
  Gallate outer membrane porin transport, rxn12797; also called Gallate porin transport
H+ [outside] + Gallate [outside] <=> H+ [inside] + Gallate [inside]
  GA/proton symport transport, rxn12798; Rhea 36471, 36472, 36473, 36474
H2CO3 [outside] + Na+ [outside] <=> H2CO3 [inside] + Na+ [inside]
  bicarbonate transport (Na/HCO3 cotransport), rxn12800; BiGG HCO3T, HCO3_NAt
H+ [outside] + Isocitrate [outside] <=> H+ [inside] + Isocitrate [inside]
  isocitrate transport in via proton symport, rxn12802; BiGG ICITt2; also called isocitrate transport in/out via proton symport; obsolete duplicate of rxn05590
Isocitrate [inside] <=> Isocitrate [outside]
  isocitrate transport, external, rxn12803
m-Xylene [outside] <=> m-Xylene [inside]
  passive diffusion, rxn12804; also called m-xylene porin transport
m-Xylene [inside] <=> m-Xylene [outside]
  m-xylene  outer membrane porin transport, rxn12805; also called m-xylene porin transport; passive diffusion; obsolete duplicate of rxn12804
H+ [outside] + Niacin [outside] <=> H+ [inside] + Niacin [inside]
  Nicotinic acid transport via proton symport (periplasm), rxn12806; also called Nicotinic acid transport via proton symport
p-Xylene [outside] <=> p-Xylene [inside]
  passive diffusion, rxn12807; also called p-xylene porin transport
p-Xylene [inside] <=> p-Xylene [outside]
  p-xylene  outer membrane porin transport, rxn12808; also called p-xylene porin transport; passive diffusion; obsolete duplicate of rxn12807
pentanesulfonate [inside] <=> pentanesulfonate [outside]
  pentasulfonate transport via diffusion (extracellular to periplasm), rxn12809; also called pentasulfonate transport via diffusion
H+ [outside] + Quinate [outside] <=> H+ [inside] + Quinate [inside]
  Quinate/proton symport transport, rxn12810; also called Quinate transport via proton symport; obsolete duplicate of rxn12571
Sulfate [outside] + 2 Na+ [outside] <=> Sulfate [inside] + 2 Na+ [inside]
  sulfate transport via sodium symport, rxn12811
4-Coumarate [inside] <=> 4-Coumarate [outside]
  T4HCINNM transport via diffusion (extracellular to periplasm), rxn12812; also called T4HCINNM transport via diffusion
4-Coumarate [outside] <=> 4-Coumarate [inside]
  T4HCINNM transport via diffusion (periplasm), rxn12813; also called T4HCINNM transport via diffusion; obsolete duplicate of rxn12812
Toluol [inside] <=> Toluol [outside]
  toluene  outer membrane porin transport, rxn12814; also called passive diffusion; toluene porin transport
Toluol [outside] <=> Toluol [inside]
  passive diffusion, rxn12815; also called toluene porin transport; obsolete duplicate of rxn12814
H+ [outside] + Vanillate [outside] <=> H+ [inside] + Vanillate [inside]
  Vanillate/proton symport transport, rxn12816
Vanillin [inside] <=> Vanillin [outside]
  Vanillin transport via diffusion (extracellular to periplasm), rxn12817; also called Vanillin transport via diffusion
Vanillate [inside] <=> Vanillate [outside]
  Vanillate transport via diffusion (extracellular to periplasm), rxn12818; also called Vanillate transport via diffusion
H+ [outside] + Vanillin [outside] <=> H+ [inside] + Vanillin [inside]
  Vanillin/proton symport transport, rxn12819
H2O [inside] + ATP [inside] + pentanesulfonate [outside] => ADP [inside] + Phosphate [inside] + H+ [inside] + pentanesulfonate [inside]
  pentanesulfonate transport via ABC system (periplasm), rxn12820; dG'0 -6.3 +/- 0.1 kcal/mol (eQuilibrator); also called pentanesulfonate transport via ABC system
ATP [outside] + ADP [inside] + Phosphate [inside] + H+ [inside] <=> ATP [inside] + ADP [outside] + Phosphate [outside] + H+ [outside]
  ADP,ATP carrier protein 1, rxn12852; BiGG AAC1, AAC3, PET9
Lanosterol [outside] <=> Lanosterol [inside]
  ATP-dependent permease AUS1, rxn12860; BiGG AUS1_3, LANOSTt
4,4-dimethylzymosterol [outside] <=> 4,4-dimethylzymosterol [inside]
  ATP-dependent permease AUS1, rxn12861; BiGG AUS1_4
Fecosterol [outside] <=> Fecosterol [inside]
  ATP-dependent permease AUS1, rxn12862; BiGG AUS1_5, FECOSTt
Episterol [outside] <=> Episterol [inside]
  ATP-dependent permease AUS1, rxn12863; BiGG AUS1_6, EPISTt
5alpha-ergosta-7,22-dien-3beta-ol [outside] <=> 5alpha-ergosta-7,22-dien-3beta-ol [inside]
  ATP-dependent permease AUS1, rxn12864; BiGG AUS1_7
5,7,22,24(28)-Ergostatetraenol [outside] <=> 5,7,22,24(28)-Ergostatetraenol [inside]
  ATP-dependent permease AUS1, rxn12865; BiGG AUS1_8, ERGTETROLter; also called Ergosta-5,6,22,24,(28)-tetraen-3beta-ol transport; obsolete duplicate of rxn09645, rxn32579
Spermidine [inside] + Ubiquinone-9 [outside] => 1,3-Propanediamine [inside] + Ubiquinol-6 [outside]
  Deoxyhypusine synthase, rxn12898; BiGG DYS1; not balanced as written (MI:C:-19/H:-32/N:-1|CI:-1)
ATP [inside] + L-Phenylalanine [outside] + tRNA(Phe) [outside] <=> PPi [outside] + AMP [outside] + H+ [outside] + L-Phenylalanyl-tRNA(Phe) [outside]
  Phenylalanyl-tRNA synthetase beta chain, rxn12973; BiGG FRS1, FRS2; not balanced as written (MI:C:5/H:12/N:-5/O:13/P:2/R:2|CI:-1)
NAD [inside] + Glycine [inside] + Tetrahydrofolate [inside] <=> NADH [inside] + CO2 [outside] + NH3 [outside] + 5-10-Methylenetetrahydrofolate [inside]
  Aminomethyltransferase, mitochondrial, rxn12977; BiGG GCV1_1; also called Aminomethyltransferase
glycerophosphatidylcholine [outside] <=> glycerophosphatidylcholine [inside]
  Glycerophosphoinositol plasma membrane permease, rxn12979; BiGG GIT1_1; also called Glycerophosphoinositol permease
glycerophosphatidyl-D-myo-inositol [outside] <=> glycerophosphatidyl-D-myo-inositol [inside]
  Glycerophosphoinositol plasma membrane permease, rxn12980; BiGG GIT1_2; also called Glycerophosphoinositol permease
Biomass [inside] <=> Biomass [outside]
  Growth, rxn12985; BiGG GROWTH
Glycerone-phosphate [outside] + FADH2 [inside] => FAD [inside] + Glycerol-3-phosphate [outside]
  Glycerol-3-phosphate dehydrogenase, mitochondrial, rxn12986; BiGG GUT2; also called Glycerol-3-phosphate dehydrogenase
O2 [inside] + ProtoporphyrinogenIX [outside] <=> Protoporphyrin [outside]
  Protoporphyrinogen oxidase, rxn12989; BiGG HEM14; not balanced as written (MI:H:-6/O:-2)
D-Fructose [outside] <=> D-Fructose [inside]
  Low-affinity glucose transporter HXT1, rxn12996; BiGG FRUtex, HXT10_3, HXT11_4, HXT13_2, HXT15_2, HXT16_2; Rhea 60372, 60373, 60374, 60375; also called D-fructose transport via diffusion; obsolete duplicate of rxn08537
D-Mannose [outside] <=> D-Mannose [inside]
  Low-affinity glucose transporter HXT1, rxn12997; BiGG HXT10_4, HXT11_5, HXT13_3, HXT15_3, HXT16_3, HXT17_3; also called D-mannose transport via diffusion; mannose transport; obsolete duplicate of rxn08886, rxn34389
ATP [inside] + L-Isoleucine [outside] + tRNA(Ile) [inside] <=> PPi [inside] + AMP [inside] + H+ [outside] + L-Isoleucyl-tRNA(Ile) [inside]
  Isoleucyl-tRNA synthetase, mitochondrial, rxn13019; BiGG ISM1; also called Isoleucyl-tRNA synthetase; not balanced as written (MI:C:10/H:16/O:13/P:2/R:1|CI:-1)
NADPH [inside] + H+ [inside] + 2 Cytochrome c3+ [outside] <=> NADP [inside] + 2 Cytochrome c2+ [outside]
  NADPH--cytochrome P450 reductase, rxn13036; BiGG NCP1
NADH [inside] + Ubiquinone-9 [outside] => NAD [inside] + Ubiquinol-6 [outside]
  External NADH-ubiquinone oxidoreductase 1, mitochondrial, rxn13037; BiGG NDH1, NDH2; also called External NADH-ubiquinone oxidoreductase 1; not balanced as written (MI:C:-15/H:-23|CI:1)
H+ [outside] + Oligopeptide [outside] <=> H+ [inside] + Oligopeptide [inside]
  Peptide transporter PTR2, rxn13074; BiGG PTR2_2
S-Dihydroorotate [inside] + Ubiquinone-9 [outside] => Orotate [inside] + Ubiquinol-6 [outside]
  Dihydroorotate dehydrogenase, rxn13075; BiGG PYRD; not balanced as written (MI:C:-15/H:-24)
TPP [inside] <=> TPP [outside]
  thiamine diphosphate transport  (Mitochondrial membrane), rxn13096; BiGG THMPPt2m, TPC1; also called thiamin diphosphate transport; thiamine diphosphate transport; thiamine pyrophosphate carrier 1
Pyridoxol [outside] <=> Pyridoxol [inside]
  vitamin B6 transport (Plasma membrane), rxn13097; MetaCyc TRANS-RXN0-205; BiGG TPN1; Rhea 28470, 28471, 28472, 28473; also called TRANS-RXN0-205.cp; Vitamin B6 transporter TPN1; vitamin B6 transport
H2O [inside] + NAD [outside] => H+ [inside] + Nicotinamide [outside] + ADPribose [outside]
  NAD+ nucleosidase, mitochondrial, rxn13106; BiGG U106; also called NAD+ nucleosidase
Methane [inside] <=> Methane [outside]
  Transport of methane, mitochondrial, rxn13109; MetaCyc TRANS-RXN0-526; BiGG CH4t, U113, U217; also called Methane Transport; Transport of methane; obsolete duplicate of rxn10471
L-Serine [outside] <=> L-Serine [inside]
  Transport of L-serine, mitochondrial, rxn13110; dG'0 0.0 +/- 0.9 kcal/mol (Group contribution); BiGG SERtex, U116; Rhea 35031, 35032, 35033, 35034; also called EX_ser_L_e; L-serine transport via diffusion; R_TCX2; Transport of L-serine; obsolete duplicate of rxn09248, rxn10999, rxn31189, rxn31798
Glycine [outside] <=> Glycine [inside]
  Transport of glycine, mitochondrial, rxn13111; dG'0 0.0 +/- 0.7 kcal/mol (Group contribution); MetaCyc TRANS-RXN0-537; BiGG GLYtex, U117; Rhea 70715, 70716, 70717, 70718; also called EX_gly_e; Glycine transport via diffusion; Glycine transporter; R_TCX1; obsolete duplicate of rxn05218, rxn08662, rxn31188
3-Isopropylmalate [outside] <=> 3-Isopropylmalate [inside]
  Transport of 3-isopropylmalate, mitochondrial, rxn13112; BiGG U118; also called Transport of 3-isopropylmalate
4MOP [outside] <=> 4MOP [inside]
  Transport of 4-methyl-2-oxopentanoate, mitochondrial, rxn13113; dG'0 0.0 +/- 1.1 kcal/mol (Group contribution); BiGG U119; also called Transport of 4-methyl-2-oxopentanoate; obsolete duplicate of rxn11318
ALCTT [inside] <=> ALCTT [outside]
  Transport of 2-acetolactate, mitochondrial, rxn13114; dG'0 0.0 +/- 1.3 kcal/mol (Group contribution); BiGG U125; also called Transport of 2-acetolactate; obsolete duplicate of rxn11320, rxn32770
Acetoacetate [inside] <=> Acetoacetate [outside]
  Transport of acetoacetate, mitochondrial, rxn13115; dG'0 0.0 +/- 0.7 kcal/mol (Group contribution); MetaCyc TRANS-RXN0-281; BiGG ACACtex, U126; Rhea 29751, 29752, 29753, 29754; also called Acetoacetate transport via diffusion; EX_acac_e; TRANS-RXN0-281.cp; Transport of acetoacetate; obsolete duplicate of rxn08030, rxn10960, rxn29148, rxn33136, rxn34462
L-Threonine [outside] <=> L-Threonine [inside]
  Transport of L-threonine, mitochondrial, rxn13117; dG'0 0.0 +/- 1.2 kcal/mol (Group contribution); BiGG THRtex, U128; Rhea 35019, 35020, 35021, 35022; also called EX_thr_L_e; L-threonine transport via diffusion; Transport of L-threonine; obsolete duplicate of rxn09307, rxn10898
Phosphate [outside] + Malonate [inside] <=> Phosphate [inside] + Malonate [outside]
  Transport of malonate, mitochondrial, rxn13118; BiGG U130; also called Transport of malonate
H+ [inside] + Lactate [inside] <=> H+ [outside] + Lactate [outside]
  Transport of (R)-lactate, mitochondrial, rxn13119; dG'0 0.0 +/- 0.7 kcal/mol (Group contribution); BiGG JEN1_1, U132; also called Carboxylic acid transporter protein homolog; Transport of (R)-lactate; obsolete duplicate of rxn11116
H2O [outside] + L-Glutamate [inside] <=> H2O [inside] + L-Glutamate [outside]
  Transport of glutamate, mitochondrial, rxn13120; dG'0 0.0 +/- 1.1 kcal/mol (Group contribution)
Dethiobiotin [inside] <=> Dethiobiotin [outside]
  Transport of dethiobiotin, mitochondrial, rxn13121; BiGG U139; also called Transport of dethiobiotin
Mevalonic acid [inside] <=> Mevalonic acid [outside]
  Transport of (R)-mevalonate, mitochondrial, rxn13122; BiGG U141; also called Transport of (R)-mevalonate
1,2-diacyl-sn-glycerol 3-phosphate [inside] <=> 1,2-diacyl-sn-glycerol 3-phosphate [outside]
  Transport of phosphatidate, mitochondrial, rxn13123; BiGG U142; also called Transport of phosphatidate
methylglucoside [outside] <=> methylglucoside [inside]
  Transport of a-methylglucoside, extracellular, rxn13124; BiGG U156; also called Transport of a-methylglucoside
Sorbose [outside] <=> Sorbose [inside]
  Transport of sorbose, extracellular, rxn13125
H+ [outside] + beta-D-Fucose [outside] <=> H+ [inside] + beta-D-Fucose [inside]
  Transport of fucose, extracellular, rxn13126; BiGG U159; also called Transport of fucose
H+ [outside] + D-Gulitol [outside] <=> H+ [inside] + D-Gulitol [inside]
  Transport of glucitol, extracellular, rxn13127; BiGG U161; also called Transport of glucitol
H+ [outside] + Glucosamine [outside] <=> H+ [inside] + Glucosamine [inside]
  Transport of glucosamine, extracellular, rxn13128; BiGG U162; also called Transport of glucosamine
H+ [outside] + D-Rhamnose [outside] <=> H+ [inside] + D-Rhamnose [inside]
  Transport of rhamnose, extracellular, rxn13129; BiGG U166; also called Transport of rhamnose
Formate [inside] + Ubiquinone-9 [third compartment] => CO2 [inside] + 2 H+ [outside] + Ubiquinol-6 [third compartment]
  Formate dehydrogenase, rxn13130; BiGG U2; not balanced as written (MI:C:-15/H:-21|CI:3)
tetradecanoyl-9-ene-acid [outside] <=> tetradecanoyl-9-ene-acid [inside]
  Transport of fatty acids, extracellular, rxn13131; BiGG U2081; also called Transport of fatty acids
hexadecanoyl-9-ene-acid [outside] <=> hexadecanoyl-9-ene-acid [inside]
  Transport of fatty acids, extracellular, rxn13132; BiGG U210; also called Transport of fatty acids
octadecanoyl-9-ene-acid [outside] <=> Oleate [inside]
  Transport of fatty acids, extracellular, rxn13133; BiGG U212; also called Transport of fatty acids; not balanced as written (CPDFORMERROR)
Acetyl-ACP [inside] <=> Acetyl-ACP [outside]
  Acyl-[acyl-carrier-protein] transporter, mitochondrial, rxn13152; BiGG UAcyl_1_1; also called Acyl-[acyl-carrier-protein] transporter
Butyryl-ACP [inside] <=> Butyryl-ACP [outside]
  Acyl-[acyl-carrier-protein] transporter, mitochondrial, rxn13153; BiGG UAcyl_2_1; also called Acyl-[acyl-carrier-protein] transporter
Hexanoyl-ACP [inside] <=> Hexanoyl-ACP [outside]
  Acyl-[acyl-carrier-protein] transporter, mitochondrial, rxn13154; BiGG UAcyl_3_1; also called Acyl-[acyl-carrier-protein] transporter
Octanoyl-ACP [inside] <=> Octanoyl-ACP [outside]
  Acyl-[acyl-carrier-protein] transporter, mitochondrial, rxn13155; BiGG UAcyl_4_1; also called Acyl-[acyl-carrier-protein] transporter
Decanoyl-ACP [inside] <=> Decanoyl-ACP [outside]
  Acyl-[acyl-carrier-protein] transporter, mitochondrial, rxn13156; BiGG UAcyl_5_1; also called Acyl-[acyl-carrier-protein] transporter
hexadecanoyl-acp [inside] <=> hexadecanoyl-acp [outside]
  Acyl-[acyl-carrier-protein] transporter, mitochondrial, rxn13157; BiGG UAcyl_8_1; also called Acyl-[acyl-carrier-protein] transporter
stearoyl-ACP [outside] <=> stearoyl-ACP [inside]
  Acyl-[acyl-carrier-protein] transporter, mitochondrial, rxn13158
Decanoate [outside] <=> Decanoate [inside]
  TRANS-RXNAVI-26408.ce.brachyexp.CPD-3617_CPD-3617, rxn13159; MetaCyc TRANS-RXN-356; BiGG DCAtex, FA100tp, Uc10; also called Decanoate transport via diffusion; Fatty acid permease; decanoate export; fatty acid transport; obsolete duplicate of rxn08314, rxn09855
ddca [outside] <=> ddca [inside]
  TRANS-RXNAVI-26408.ce.brachyexp.DODECANOATE_DODECANOATE, rxn13160; BiGG DDCAtex, DDCAtexi, FA120tp, Uc12; also called Fatty acid (dodecanoate) transport via diffusion; Fatty acid (dodecanoate) transport via facilitated irreversible diffusion; Fatty acid permease; fatty acid transport; obsolete duplicate of rxn08318, rxn09854
C24-CoA [outside] <=> C24-acid [inside]
  Fatty acid permease, rxn13161; BiGG Uc24; not balanced as written (CPDFORMERROR)
C26-acid [outside] <=> C26-acid [inside]
  Fatty acid permease, rxn13162; BiGG Uc26
ATP [inside] + L-Tryptophan [outside] + tRNA(Trp) [inside] <=> PPi [inside] + AMP [inside] + H+ [inside] + L-Tryptophanyl-tRNA(Trp) [inside]
  Tryptophanyl-tRNA synthetase, cytoplasmic, rxn13170; BiGG WRS1; also called Tryptophanyl-tRNA synthetase,; not balanced as written (MI:C:10/H:16/O:13/P:2/R:1|CI:-1)
ATP [inside] + L-Asparagine [outside] + tRNA [inside] <=> PPi [inside] + AMP [inside] + H+ [inside] + Asn-tRNA(Asn) [inside]
  Asparaginyl-tRNA synthetase, mitochondrial, rxn13173; BiGG YCR024C; also called Asparaginyl-tRNA synthetase
Phosphate [inside] <=> Phosphate [outside]
  TRANS-RXNBWI-115380.cm, rxn13178; MetaCyc TRANS-RXN-209, TRANS-RXN0-470; BiGG PIt, PItex, YER053C; Rhea 32823, 32824, 32825, 32826; also called EX_pi_e; Inorganic phosphate exchange, diffusion; JM_Cre_594; R_TCP10; obsolete duplicate of rxn09121, rxn10838, rxn29213, rxn31170, rxn33113, rxn33118, rxn33124, rxn33125, rxn34544
ATP [inside] + L-Proline [outside] + tRNA(Pro) [outside] <=> PPi [inside] + AMP [inside] + 2 H+ [inside] + L-Prolyl-tRNA(Pro) [outside]
  Probable prolyl-tRNA synthetase, mitochondrial, rxn13179; BiGG YER087W; also called Probable prolyl-tRNA synthetase; not balanced as written (MI:C:5/H:13/N:-5/O:13/P:2/R:2)
ATP [inside] + L-Cysteine [inside] + tRNA(Cys) [inside] <=> PPi [inside] + AMP [outside] + H+ [outside] + L-Cysteinyl-tRNA(Cys) [inside]
  Putative cysteine synthase, rxn13181; BiGG YGR012W_1; not balanced as written (MI:C:10/H:16/O:13/P:2/R:1|CI:-1)
2-methylbutyl acetate [inside] <=> 2-methylbutyl acetate [outside]
  2-methylbutyl transport (extracellular), rxn13188; BiGG 2MBACt; also called 2-methylbutyl transport
2-Methylbutanal [inside] <=> 2-Methylbutanal [outside]
  2-Methylbutanal transport (extracellular), rxn13189; dG'0 0.0 +/- 0.9 kcal/mol (Group contribution); BiGG 2MBALDt, 2MBALDtm; also called 2-Methylbutanal transport
2-Methylbutanal [inside] <=> 2-Methylbutanal [outside]
  2-Methylbutanal transport (mitochondrial), rxn13190; dG'0 0.0 +/- 0.9 kcal/mol (Group contribution); BiGG 2MBALDt, 2MBALDtm; also called 2-Methylbutanal transport; obsolete duplicate of rxn13189
2-methyl-1-butanol [inside] <=> 2-methyl-1-butanol [outside]
  2-methyl-1-butanol transport (extracellular), rxn13191; BiGG 2MBTOHt, 2MBTOHtm; also called 2-methyl-1-butanol transport
2-methyl-1-butanol [inside] <=> 2-methyl-1-butanol [outside]
  2-methyl-1-butanol transport (mitochondrial), rxn13192; BiGG 2MBTOHt, 2MBTOHtm; also called 2-methyl-1-butanol transport; obsolete duplicate of rxn13191
2-methylpropanal [inside] <=> 2-methylpropanal [outside]
  2-methylpropanal transport (extracellular), rxn13193; BiGG 2MPPALt, 2MPPALtm; also called 2-methylpropanal transport
2-methylpropanal [inside] <=> 2-methylpropanal [outside]
  2-methylpropanal transport (mitochondrial), rxn13194; BiGG 2MPPALt, 2MPPALtm; also called 2-methylpropanal transport; obsolete duplicate of rxn13193
2-Oxobutyrate [inside] <=> 2-Oxobutyrate [outside]
  2obut transporter (mitochondrial), rxn13195; dG'0 0.0 +/- 0.9 kcal/mol (Group contribution); MetaCyc TRANS-RXN0-558; BiGG 2OBUTtm; also called 2obut transporter
2-phenylethanol [outside] <=> 2-phenylethanol [inside]
  2-phenylethanol reversible transport, rxn13196; BiGG 2PHETOHt, 2PHETOHtm
2-phenylethanol [outside] <=> 2-phenylethanol [inside]
  2-phenylethanol reversible transport, mitochondrial, rxn13197; BiGG 2PHETOHt, 2PHETOHtm; also called 2-phenylethanol reversible transport; obsolete duplicate of rxn13196
2-Isopropylmalate [inside] <=> 2-Isopropylmalate [outside]
  2-Isopropylmalate transport, diffusion, rxn13198; BiGG 3C3HMPt, 3C3HMPtm, U131; also called 3-Carboxy-3-hydroxy-4-methylpentanoate transport; Transport of 2-isopropylmalate; obsolete duplicate of rxn09801, rxn34348
3-Hexaprenyl-4,5-dihydroxybenzoate [inside] <=> 3-Hexaprenyl-4,5-dihydroxybenzoate [outside]
  3-Hexaprenyl-4,5-dihydroxybenzoate transport, mitochondrial, rxn13199; BiGG 3DH5HPBtm; also called 3-Hexaprenyl-4,5-dihydroxybenzoate transport
3-Methylbutanal [inside] <=> 3-Methylbutanal [outside]
  3-methylbutanal transport (extracellular), rxn13201; dG'0 0.0 +/- 0.9 kcal/mol (Group contribution); BiGG 3MBALDt, 3MBALDtm; also called 3-methylbutanal transport
3-Methylbutanal [inside] <=> 3-Methylbutanal [outside]
  3-methylbutanal transport (mitochondrial), rxn13202; dG'0 0.0 +/- 0.9 kcal/mol (Group contribution); BiGG 3MBALDt, 3MBALDtm; also called 3-methylbutanal transport; obsolete duplicate of rxn13201
3-Hexaprenyl-4-hydroxybenzoate [inside] <=> 3-Hexaprenyl-4-hydroxybenzoate [outside]
  3-Octaprenyl-4-hydroxybenzoate mitochondrial transport, rxn13205
ABEE [inside] <=> ABEE [outside]
  4-Aminobenzoate mitochondrial transport via diffusion, rxn13206; BiGG 4ABZt, 4ABZtm; also called 4-Aminobenzoate transport via diffusion; obsolete duplicate of rxn09794, rxn32655
Acetaldehyde [outside] <=> Acetaldehyde [inside]
  acetaldehyde mitochondrial diffusion, rxn13212; BiGG ACALDt, ACALDtex, ACALDtm, ACALDtpp, U216; also called EX_acald_e; Transport of acetaldehyde; acetaldehyde diffusion; acetaldehyde reversible transport; obsolete duplicate of rxn08032, rxn08033, rxn09700, rxn34463
Acetyl-CoA [inside] <=> Acetyl-CoA [outside]
  acetyl-CoA transport, nuclear, rxn13213; BiGG ACCOAtn; also called R_Intracellular_Acetyl_CoA_transport; accoa transport; acetyl-CoA transport
Acetic ester [inside] <=> Acetic ester [outside]
  acetic ester transport (extracellular), rxn13214; MetaCyc TRANS-RXN-271; BiGG ACESt; also called acetic ester transport
2-Oxoglutarate [inside] <=> 2-Oxoglutarate [outside]
  AKG transporter, peroxisome, rxn13220; dG'0 0.0 +/- 1.1 kcal/mol (Group contribution); BiGG AKGtex, AKGtp; also called AKG transporter; AKGEquiv; DICARBOXYLATE TRANSPORT; EX_akg_e; obsolete duplicate of rxn08096, rxn10923, rxn30603, rxn31174, rxn33711
L-Alanine [outside] <=> L-Alanine [inside]
  Alanine transport from mitochondia to cytoplasm, rxn13221; dG'0 0.0 +/- 0.8 kcal/mol (Group contribution); MetaCyc TRANS-RXN-399; BiGG ALAtex, ALAtmi; Rhea 70719, 70720, 70721, 70722; also called Alanine transport; EX_ala_L_e; L-alanine translocation; L-alanine transport via diffusion; obsolete duplicate of rxn08104, rxn10921, rxn29212, rxn31555, rxn33671
AMP [outside] <=> AMP [inside]
  AMP transport via diffusion (cytosol to nucleus), rxn13227; BiGG AMPtex, AMPtn; also called AMP transport via diffusion; R_TCP31; obsolete duplicate of rxn08134, rxn29321, rxn31160, rxn31194, rxn31358
L-Arginine [inside] + H+ [outside] <=> L-Arginine [outside] + H+ [inside]
  L-arginine transport in via proton antiport (vacuolar), rxn13228; MetaCyc TRANS-RXN-402; BiGG ARGt3, ARGt3pp, ARGt6; also called L-arginine transport in via proton antiport; L-arginine transport out via proton antiport; L-arginine:proton antiport; obsolete duplicate of rxn08154, rxn30457
H+ [outside] + L-Asparagine [inside] <=> H+ [inside] + L-Asparagine [outside]
  L-asparagine transport in via proton antiport (vacuolar), rxn13229; BiGG ASNt6; Rhea 28975, 28976, 28977, 28978; also called L-asparagine transport in via proton antiport
H+ [outside] + L-Asparagine [outside] <=> H+ [inside] + L-Asparagine [inside]
  L-asparagine transport out via proton symport, vacuolar, rxn13230; MetaCyc TRANS-RXN-262; BiGG AGP1_3, ASNt2, ASNt2m, ASNt2r, ASNt2rpp, ASNt7; also called Asparagine/H+ symporter; General amino acid permease AGP1; L-asparagine reversible transport via proton symport; L-asparagine transport in via proton symport; obsolete duplicate of rxn05508, rxn08161, rxn09782, rxn34455
L-Glutamate [inside] + L-Aspartate [outside] <=> L-Glutamate [outside] + L-Aspartate [inside]
  Aspartate-glutamate transporter, rxn13231; BiGG ASPGLU2m, ASPGLUtp; also called aspartate-glutamate shuttle; obsolete duplicate of rxn09865
L-Aspartate [outside] <=> L-Aspartate [inside]
  L-aspartate nuclear transport via diffusion, rxn13232; dG'0 0.0 +/- 1.0 kcal/mol (Group contribution); MetaCyc TRANS-RXN-373; BiGG ASPt5n, ASPtex; Rhea 66332, 66333, 66334, 66335; also called EX_asp_L_e; L-aspartate transport via diffusion; R_TCM5; obsolete duplicate of rxn08170, rxn10906, rxn31157
L-Aspartate [outside] + H+ [outside] <=> L-Aspartate [inside] + H+ [inside]
  L-aspartate transport out via proton symport, vacuolar, rxn13233; dG'0 0.0 +/- 1.0 kcal/mol (Group contribution); BiGG AGC1_2, AGP3_2, ASPt2, ASPt2m, ASPt2n, ASPt2pp; also called Amino acid transporter (asp-L); Aspartate-H+ symport; General amino acid permease AGP3; L-aspartate reversible transport via proton symport; obsolete duplicate of rxn05217, rxn09781, rxn09825, rxn34358, rxn34456, rxn39046
Ceramide-1 Sphinganine:n-C24:0) [inside] <=> Ceramide-1 Sphinganine:n-C24:0) [outside]
  ceramide-1 (C24) endoplasmic reticular transport, rxn13235; BiGG CER1_24ter; also called ceramide-1 (C24) transport
Ceramide-1 Sphinganine:n-C26:0) [inside] <=> Ceramide-1 Sphinganine:n-C26:0) [outside]
  ceramide-1 (C26) endoplasmic reticular transport, rxn13236; BiGG CER1_26ter; also called ceramide-1 (C26) transport
Ceramide-2 Phytosphingosine:n-C24:0) [inside] <=> Ceramide-2 Phytosphingosine:n-C24:0) [outside]
  ceramide-2 (C24) endoplasmic reticular transport, rxn13237; BiGG CER2_24ter; also called ceramide-2 (C24) transport
Ceramide-2 Phytosphingosine:n-C26:0) [inside] <=> Ceramide-2 Phytosphingosine:n-C26:0) [outside]
  ceramide-2 (C26) endoplasmic reticular transport, rxn13238; BiGG CER2_26ter; also called ceramide-2 (C26) transport
CoA [inside] <=> CoA [outside]
  coenzyme A transport (Mitochondrial), rxn13243; BiGG COAt, COAtim, COAtn; also called CoA transporter; CoA transporter , irreversible; Coenzyme A transport; coenzyme A transport; obsolete duplicate of rxn10832, rxn13244, rxn31203, rxn32206, rxn32207, rxn32211
CoA [inside] <=> CoA [outside]
  coenzyme A transport, nuclear, rxn13244; BiGG COAt, COAtim, COAtn; also called CoA transporter; CoA transporter , irreversible; Coenzyme A transport; coenzyme A transport; obsolete duplicate of rxn10832, rxn13243, rxn31203, rxn32206, rxn32207, rxn32211
CMP [outside] + CTP [inside] + 2 H+ [inside] <=> CMP [inside] + CTP [outside] + 2 H+ [outside]
  CTP/CMP antiport, rxn13245; BiGG CTPtm